MNXR197315: aldehyde dehydrogenase (NAD(+))

Reaction: NADH + (E)-cinnamate + 2 H(+) = (E)-cinnamaldehyde + NAD(+) + H2O
Mass and charge balanced.
Compounds:
- NADH (MNXM10; chebi:57945), C21H27N7O14P2, charge -2, SMILES NC(=O)C1=CN([C@@H]2O[C@H](COP(=O)([O-])OP(=O)([O-])OC[C@H]3O[C@@H](N4C=NC5=C4N=CN=C5N)[C@H](O)[C@@H]3O)[C@@H](O)[C@H]2O)C=CC1
- (E)-cinnamate (MNXM1371727; chebi:15669), C9H7O2, charge -1, SMILES O=C([O-])/C=C/C1=CC=CC=C1
- H(+) (MNXM1; mnx:PROTON), H, charge 1, SMILES [H+]
- (E)-cinnamaldehyde (MNXM1364446; chebi:16731), C9H8O, charge 0, SMILES O=C/C=C/C1=CC=CC=C1
- NAD(+) (MNXM8; chebi:57540), C21H26N7O14P2, charge -1, SMILES NC(=O)C1=CC=C[N+]([C@@H]2O[C@H](COP(=O)([O-])OP(=O)([O-])OC[C@H]3O[C@@H](N4C=NC5=C4N=CN=C5N)[C@H](O)[C@@H]3O)[C@@H](O)[C@H]2O)=C1
- H2O (WATER; mnx:WATER), H2O, charge 0, SMILES [H]O[H]
EC numbers: 1.2.1.3 (aldehyde dehydrogenase (NAD(+)))

The same reaction in each source database:
- SABIO-RK 6966: NAD+ + H2O + trans-Cinnamaldehyde = NADH + H+ + trans-Cinnamate
